Organism: Vibrionales
Source: RegPrecise 3
Regulator type: Transcription factor
Regulation mode: repressor
Genomes: Vibrio vulnificus CMCP6 (10 genes); Vibrio parahaemolyticus RIMD 2210633 (10 genes); Photobacterium profundum SS9 (9 genes); Vibrio shilonii AK1 (12 genes)
Most common sites: AAATTGATTGACCAAAAT, ACATTGGTAAACCAATTG, ATTTTGGTCAATCAATTT, AAATTGGTTAACCAATCT, AGATTGGTTAACCAATTT, ACATTGGACAACCAATCC

Regulated gene orthologs, most conserved first:
- uxuQ (predicted TRAP-type glucuronate transporter, small membrane subunit): 4 of 4 genomes (VV21067, VPA1703, PBPRB1878, VSAK1_20679)
- uxuM (predicted TRAP-type glucuronate transporter, large membrane subunit): 4 of 4 genomes (VV21068, VPA1704, PBPRB1879, VSAK1_20674)
- uxuB (D-mannonate oxidoreductase (EC 1.1.1.57)): 4 of 4 genomes (VV21069, VPA1705, PBPRB1880, VSAK1_20664)
- uxaC (Uronate isomerase (EC 5.3.1.12)): 4 of 4 genomes (VV21070, VPA1706, PBPRB1515, VSAK1_20659)
- uxuP (predicted TRAP-type glucuronate transporter, periplasmic subunit): 4 of 4 genomes (VV21066, VPA1702, PBPRB1877, VSAK1_20684)
- uxuR (Uxu operon transcriptional regulator, GntR family): 4 of 4 genomes (VV21065, VPA1701, PBPRB1875, VSAK1_20694)
- uxuA (Mannonate dehydratase (EC 4.2.1.8)): 4 of 4 genomes (VV21064, VPA1700, PBPRB1874, VSAK1_20699)
- kdgK (2-dehydro-3-deoxygluconate kinase (EC 2.7.1.45)): 3 of 4 genomes (VV21071, VPA1707, VSAK1_20654)
- eda (2-dehydro-3-deoxyphosphogluconate aldolase (EC 4.1.2.14)): 3 of 4 genomes (VV21072, VPA1708, VSAK1_20649)
- ygjV (Conserved hypothetical protein): 3 of 4 genomes (VV21073, VPA1709, VSAK1_20639)
- uxaB (Altronate oxidoreductase (EC 1.1.1.58)): 1 of 4 genomes (PBPRB1516)
- uxaA (Altronate hydrolase (EC 4.2.1.7)): 1 of 4 genomes (PBPRB1517)

Regulog: UxuR - Vibrionales
Biological process: Glucuronate utilization
Effector: Glucuronate
Regulator family: GntR/Others
